Text mining of the figure suggests these Homo sapiens genes: PLG, ANGPTL3, SLC22A3, SLC27A1, THBS1, ATP6V0D1, PPARD, THBS2, ACSL1, PPARG, PDK4, OXR1, AEBP1, BCL2, APOA1, CEBPA, VLDLR, VIM, TUBB, DGAT2, SNX4, CSAD, FABP4, FASN, TCEA3, INSIG2, RPSA, LPL, PID1, SLC2A3, MYOM2, PCK1, MGLL, MGST1, MRTO4, NDRG1

Caption: Interactions of two transcription factors (PPARG and PPARD) and their direct target genes that control lipid metabolism in abdominal fat of juvenile HG and LG chickens. This gene interaction network (a) was identified by microarray analysis and Ingenuity® Pathway Analysis (IPA) from a combined unique list (647 AR-DE genes) merged from DE genes in the main effect of genotype (averaged across 6 ages) with DE genes from the interaction of age and genotype (see Fig. ). Red gene symbols indicate higher expression in abdominal fat of HG birds, while green gene symbols indicate higher expression in the LG. Ingenuity® Upstream Regulator Analysis identified direct target genes (b) of two opposing ligand-activated transcription factors (PPARG and PPARD). IPA predicts the activation of PPARG (orange symbol and arrows) and inhibition of PPARD (blue symbols and arrows), based on the observed expression of DE genes and the expected mammalian responses found in the Ingenuity Knowledge Base
Paper: Transcriptional analysis of abdominal fat in chickens divergently selected on bodyweight at two ages reveals novel mechanisms controlling adiposity: validating visceral adipose tissue as a dynamic endocrine and metabolic organ. C. W. Resnyk, et al. BMC Genomics. 2017;18:626. PMC5559791, F3
Pathway figure: Interactions of two transcription factors (PPARG and PPARD) and their direct target genes that control lipid metabolism in abdominal fat of juvenile HG and LG chickens
